Thiamine metabolism in Acinetobacter baumannii ATCC 17978
Subsystem of iACB23LX: Novel high-quality model of A. baumannii ATCC 17978 (BioModels MODEL2309120001), a genome-scale metabolic model of Acinetobacter baumannii ATCC 17978. It holds 9 reactions and 9 genes.

reaction | equation | compartment | EC | gene rule | PMID
DXPS: 1-deoxy-D-xylulose 5-phosphate synthase | Glyceraldehyde 3-phosphate + H+ + Pyruvate → CO2 + 1-deoxy-D-xylulose 5-phosphate | cytosol | 2.2.1.7 | YP_001086105.1 | -
TMN: Thiaminase | H2O + Thiamin → 4-Amino-5-hydroxymethyl-2-methylpyrimidine + 4-Methyl-5-(2-hydroxyethyl)-thiazole | cytosol | 3.5.99.2 | YP_001086281.1 | -
HMPK1: Hydroxymethylpyrimidine kinase (ATP) | 4-Amino-5-hydroxymethyl-2-methylpyrimidine + ATP → 4-Amino-2-methyl-5-phosphomethylpyrimidine + ADP + 2 H+ | cytosol | 2.7.1.49 | YP_001083861.1 | -
PMPK: Phosphomethylpyrimidine kinase | 4-Amino-2-methyl-5-phosphomethylpyrimidine + ATP + H+ → 2-Methyl-4-amino-5-hydroxymethylpyrimidine diphosphate + ADP | cytosol | 2.7.4.7 | YP_001083861.1 | -
TMPPP: Thiamine-phosphate diphosphorylase | 2-Methyl-4-amino-5-hydroxymethylpyrimidine diphosphate + 4-Methyl-5-(2-phosphoethyl)-thiazole → Diphosphate + Thiamin monophosphate | cytosol | 2.5.1.3 | YP_001085485.1 | -
TMPK: Thiamine-phosphate kinase | ATP + Thiamin monophosphate → ADP + Thiamine diphosphate | cytosol | 2.7.4.16 | YP_001086382.1 | -
TDP: Thiamin pyrophosphatase | H2O + Thiamine diphosphate → H+ + Phosphate + Thiamin monophosphate | cytosol | 3.6.1.-, 3.6.1.15 | YP_001083525.1 or YP_001085457.1 | -
HETZK: Hydroxyethylthiazole kinase | 4-Methyl-5-(2-hydroxyethyl)-thiazole + ATP → 4-Methyl-5-(2-phosphoethyl)-thiazole + ADP + H+ | cytosol | 2.7.1.50 | YP_001085124.1 | -
R03472: 5-amino-1-(5-phospho-D-ribosyl)imidazole formate-lyase (decarboxylating, 4-amino-2-methyl-5-phosphomethylpyrimidine-forming) | 5-amino-1-(5-phospho-D-ribosyl)imidazole + S-Adenosyl-L-methionine → 4-Amino-2-methyl-5-phosphomethylpyrimidine + 5'-Deoxyadenosine + L-Methionine + Formate + Carbon monoxide + 4 H+ | cytosol | - | YP_001083328.1 | -

Genes: YP_001086105.1, YP_001085124.1, YP_001083861.1, YP_001083525.1, YP_001085457.1, YP_001086281.1, YP_001086382.1, YP_001085485.1, YP_001083328.1